Transcripts mapped on the Terpenoid Biosynthetic pathway (Enzymes highlighted in one colour code for one enzyme
De novo transcriptome of Gymnema sylvestre identified putative lncRNA and genes regulating terpenoid biosynthesis pathway. Garima Ayachit, et al. Sci Rep. 2019;9:14876. PMC6795813, F4

Transcripts mapped on the Terpenoid Biosynthetic pathway (Enzymes highlighted in one colour code for one enzyme. Green colour depicts different enzyme code). KEGG pathway map 00900 is mined here from http://www.kegg.jp/kegg/kegg1.html. The KEGG database has been reported previously–.
